ODC1
Organism: Homo sapiens
Identifier: P11926
Protein name: Ornithine decarboxylase

Regulation collected from pathway and interaction resources:
1. AR (Androgen receptor) activates ODC1 [SPIKE; PMID 9570735]
2. MYC (Myc proto-oncogene protein) activates ODC1 [SPIKE, Wang; PMID 11139609]
3. TP53 (Cellular tumor antigen p53) activates ODC1 [SPIKE; PMID 18431400]
4. Signalling regulators without a cited paper, each inhibits ODC1: AZIN1, KLF4 [Wang]
5. Signalling regulators without a cited paper, each activates ODC1: CCK, CREBBP, EP300, FGF2, HGF, IL2, MAX, NPY, PLA2G1B, PRL, PTH, WT1 [Wang]
6. MYC (Myc proto-oncogene protein) induces transcription of ODC1 [DoRothEA-A, ENCODE-proximal, ExTRI, GEREDB, HTRI, HTRIdb, IntAct, NTNU.Curated, RegNetwork, TFactS, TRED, TRRUST, DoRothEA confidence A; PMID 10380878, 10581008, 11050389, 11306486, 11331080, 12435808, 12565711, 14519204, 15519656, 15843384, 16439861, 16706751, 17520086, 18806825, 19578763, 19789310, 20410304, 20603835, 2109024, 21874531, 26766587, 7478599, 7787888, 7822433, 7895500, 8242794, 8262968, 8297793, 8356088, 8637719, 9090124, 9190900, 9293942, 9294616, 9371770, 9626477]
7. MAX (Protein max) induces transcription of ODC1 [DoRothEA-A, ENCODE-proximal, ExTRI, GEREDB, HTRI, HTRIdb, NTNU.Curated, TRRUST, DoRothEA confidence A; PMID 12565711, 18806825, 19578763, 7478599, 7822433, 8262968, 8356088, 8637719, 9294616, 9343440]
8. SP1 (Transcription factor Sp1) induces transcription of ODC1 [ExTRI, NTNU.Curated, RegNetwork, TRED, TRRUST, DoRothEA confidence A; PMID 10374837, 10448078, 11149424, 12297499, 7876196, 8132514, 9115370]
9. MXD1 (Max dimerization protein 1) induces transcription of ODC1 [DoRothEA-A, ExTRI, HTRI, HTRIdb, TRRUST, DoRothEA confidence A; PMID 12565711, 19789310, 8637719]
10. KLF4 (Krueppel-like factor 4) represses transcription of ODC1 [ExTRI, GEREDB, NTNU.Curated, TRRUST, DoRothEA confidence D; PMID 12297499, 15570219]
11. MYCN (N-myc proto-oncogene protein) induces transcription of ODC1 [ExTRI, GEREDB, NTNU.Curated; PMID 19960435, 23440295]
12. SP3 (Transcription factor Sp3) represses transcription of ODC1 [ExTRI, NTNU.Curated; PMID 10374837, 9115370]
13. WT1 (Wilms tumor protein) induces transcription of ODC1 [ExTRI, RegNetwork, TRED, TRRUST, DoRothEA confidence A; PMID 10047468, 8604351]
14. ZNF148 (Zinc finger protein 148) induces transcription of ODC1 [ExTRI, TRRUST, DoRothEA confidence D; PMID 10448078, 9685330]
15. APC (Adenomatous polyposis coli protein) represses transcription of ODC1 [SIGNOR, TRRUST; PMID 12112318]
16. CREB1 (Cyclic AMP-responsive element-binding protein 1) induces transcription of ODC1 [RegNetwork, TRED, TRRUST, DoRothEA confidence A; PMID 1356108]
17. FOXP3 (Forkhead box protein P3) regulates transcription of ODC1 [HTRIdb; PMID 20554955]
18. MLX (Max-like protein X) induces transcription of ODC1 [TRRUST, DoRothEA confidence D; PMID 19960435]
19. MXD4 (Max dimerization protein 4) induces transcription of ODC1 [DoRothEA-A, HTRI, HTRIdb, TRRUST, DoRothEA confidence A; PMID 19789310]
20. ZBTB17 (Zinc finger and BTB domain-containing protein 17) induces transcription of ODC1 [IntAct; PMID 26766587]
21. hsa-miR-378a-3p targets the mRNA of ODC1 [miRTarBase; PMID 36457036]
22. Small molecules without a cited paper, each acts on ODC1: 3009, 5978 [CancerDrugsDB]
23. Binding partners, no direction known: GORASP2 [HuRI, IntAct; PMID 25416956, 29892012, 32296183]; KAT5 [HuRI, IntAct; PMID 25416956, 32296183]; OAZ1 [BioGRID, HINT, HPRD, SPIKE; PMID 12359729, 18062773, 26305948, 26443277, 26496610, 8185631, 16713569]; OAZ2 [HINT, HPRD, SPIKE; PMID 12359729, 17353931, 17145710]; OAZ3 [HINT, HuRI, IntAct; PMID 18062773, 33961781, 25416956, 31515488]; ODC1 [HINT, HPRD; PMID 10623504, 17407445, 34796899, 36188294]

Intercellular roles and location: intracellular, receptor